CBLC137
Homo sapiens, Comparative Toxicogenomics Database, MeSH C000600493

CBLC137 results in increased expression of protein:
- ADAR, MLKL, RIPK1, ZBP1 (PMID 37995810)

Interactions in context:
- CBLC137 results in increased expression of and results in increased phosphorylation of RIPK3 protein (PMID 37995810)

Effects on cell and tissue processes:
- CBLC137 results in increased positive regulation of apoptotic process, in Hep G2 Cells (PMID 37995810)
- benzyloxycarbonyl-isoleucyl-glutamyl-threonyl-aspartic acid fluoromethyl ketone inhibits the reaction [CBLC137 results in increased positive regulation of cell death], in Hep G2 Cells (PMID 37995810)
- benzyloxycarbonylvalyl-alanyl-aspartyl fluoromethyl ketone inhibits the reaction [CBLC137 results in increased positive regulation of cell death], in Hep G2 Cells (PMID 37995810)
- CBLC137 results in increased positive regulation of necroptotic process, in Hep G2 Cells (PMID 37995810)
